Central Metabolism in Lactiplantibacillus plantarum WCFS1
Subsystem of OptFlux repository model iBT721, a genome-scale metabolic model of Lactiplantibacillus plantarum WCFS1. It holds 5 reactions and 1 gene.

1. oxidative decarboxylation of acetolacate chemical
   S 2 Acetolactate + H + 0.5 O2 → CO2 + Diacetyl + H2O  (cytosol)

2. R R butanediol dehydrogenase, EC 1.1.1.4
   R R 2 3 Butanediol + Nicotinamide adenine dinucleotide ⇌ R Acetoin + H + Nicotinamide adenine dinucleotide reduced  (cytosol)

3. Glycolaldehyde dehydrogenase, EC 1.2.1.21
   Glycolaldehyde + H2O + Nicotinamide adenine dinucleotide → Glycolate + 2 H + Nicotinamide adenine dinucleotide reduced  (cytosol)

4. lactaldehyde dehydrogenase, EC 1.2.1.22
   H2O + L Lactaldehyde + Nicotinamide adenine dinucleotide ⇌ 2 H + L Lactate + Nicotinamide adenine dinucleotide reduced  (cytosol)

5. transaldolase, EC 2.2.1.2
   Glyceraldehyde 3 phosphate + Sedoheptulose 7 phosphate ⇌ D Erythrose 4 phosphate + D Fructose 6 phosphate  (cytosol)
   Genes: lp_3539